5-hydroxymethylcytosine
Homo sapiens, Comparative Toxicogenomics Database, MeSH C011865

5-hydroxymethylcytosine results in decreased methylation of gene:
- ATM (PMID 30990028)

Interactions in context:
- DNMT1 protein promotes the reaction [bisphenol A results in decreased abundance of 5-hydroxymethylcytosine] (PMID 32105160)
- DNMT1 protein promotes the reaction [bisphenol S results in decreased abundance of 5-hydroxymethylcytosine] (PMID 32105160)
- DNMT3A protein promotes the reaction [bisphenol A results in decreased abundance of 5-hydroxymethylcytosine] (PMID 32105160)
- DNMT3A protein promotes the reaction [bisphenol S results in decreased abundance of 5-hydroxymethylcytosine] (PMID 32105160)
- ESR1 protein promotes the reaction [bisphenol A results in decreased abundance of 5-hydroxymethylcytosine] (PMID 32105160)
- ESR1 protein promotes the reaction [bisphenol S results in decreased abundance of 5-hydroxymethylcytosine] (PMID 32105160)
- ESR1 protein results in decreased abundance of 5-hydroxymethylcytosine (PMID 32105160)
- [Chloranil results in increased abundance of 5-hydroxymethylcytosine] which results in increased expression of FTL mRNA (PMID 24214992)
- [hydroquinone affects the methylation of GCLC promoter] which results in increased abundance of 5-hydroxymethylcytosine (PMID 23940045)
- [hydroquinone affects the methylation of SFN promoter] which results in increased abundance of 5-hydroxymethylcytosine (PMID 23940045)
- bisphenol A promotes the reaction [TET2 protein results in increased abundance of 5-hydroxymethylcytosine] (PMID 32105160)
- bisphenol S promotes the reaction [TET2 protein results in increased abundance of 5-hydroxymethylcytosine] (PMID 32105160)
- TET2 protein inhibits the reaction [bisphenol A results in decreased abundance of 5-hydroxymethylcytosine] (PMID 32105160)
- TET2 protein inhibits the reaction [bisphenol S results in decreased abundance of 5-hydroxymethylcytosine] (PMID 32105160)
- TET2 protein results in increased abundance of 5-hydroxymethylcytosine (PMID 32105160)
- [Chloranil results in increased abundance of 5-hydroxymethylcytosine] which results in increased expression of UBC mRNA (PMID 24214992)

Effects on cell and tissue processes:
- [[Vehicle Emissions results in increased abundance of Particulate Matter] which results in increased 5-methylcytosine metabolic process] which results in increased abundance of 5-hydroxymethylcytosine, in Keratinocytes, Cell Line (PMID 31551408)
- [[Vehicle Emissions results in increased abundance of Particulate Matter] which results in increased 5-methylcytosine metabolic process] which results in increased abundance of 5-hydroxymethylcytosine, in Foreskin, Epidermis, Keratinocytes, Cells, Cultured (PMID 31551408)
- [bisphenol A results in decreased C-5 methylation of cytosine] which results in decreased abundance of 5-hydroxymethylcytosine, in MCF-7 Cells (PMID 32105160)
- [bisphenol S results in decreased C-5 methylation of cytosine] which results in decreased abundance of 5-hydroxymethylcytosine, in MCF-7 Cells (PMID 32105160)
- [Estradiol results in decreased C-5 methylation of cytosine] which results in decreased abundance of 5-hydroxymethylcytosine, in Mammary Glands, Human, Cell Line, Tumor (PMID 32105160)
- [Antigens, Dermatophagoides affects DNA methylation on cytosine] which affects the abundance of 5-hydroxymethylcytosine, in Bronchi, Epithelial Cells, Cell Line (PMID 30090644)
- [hydroquinone affects DNA methylation on cytosine] which results in increased abundance of 5-hydroxymethylcytosine, in HEK293 Cells (PMID 23940045)
- TET1 protein affects the reaction [[hydroquinone affects DNA methylation on cytosine] which results in increased abundance of 5-hydroxymethylcytosine], in HEK293 Cells (PMID 23940045)
- [Vehicle Emissions affects DNA methylation on cytosine] which affects the abundance of 5-hydroxymethylcytosine, in Bronchi, Epithelial Cells, Cell Line (PMID 30090644)
- [Benzo(a)pyrene affects DNA methylation on cytosine within a CG sequence] which results in increased abundance of 5-hydroxymethylcytosine, in Lung, Epithelial Cells, Cell Line (PMID 27901495)
- [[sodium arsenite results in increased DNA modification] which results in increased hydroxylation of 5-Methylcytosine] which results in increased abundance of 5-hydroxymethylcytosine, in Bronchi, Epithelial Cells, Cell Line, Transformed (PMID 29175454)
- [Asbestos, Serpentine results in increased RNA methylation] which results in increased abundance of 5-hydroxymethylcytosine, in Respiratory Mucosa, Cell Line (PMID 30990028)
- [Nanotubes, Carbon affects RNA methylation] which results in increased abundance of 5-hydroxymethylcytosine, in Respiratory Mucosa, Cell Line (PMID 30990028)
